The three classification problems (configurations) considered in this paper are defined by a pair of biologically interesting cellular contexts
Classifier Design Given an Uncertainty Class of Feature Distributions via Regularized Maximum Likelihood and the Incorporation of Biological Pathway Knowledge in Steady-State Phenotype Classification. Mohammad Shahrokh Esfahani, et al. Pattern Recognit. ;46(10):2783-2797. PMC4535735, Figure 5

The three classification problems (configurations) considered in this paper are defined by a pair of biologically interesting cellular contexts. For each configuration we attempt to classify samples as coming from class 0 or class 1 given measurements of the 9 downstream signaling proteins. The presence of an input indicates activation, absence indicates inactivation, and a shaded input indicates the input may either be active or inactive.

Automatic matches of the figure's words to Homo sapiens gene names (unchecked): TNF, IRF6, LTBR
